MNXR105930: Amino Acid-Polyamine-Organocation (APC)

Reaction: L-asparagine [side 1] + L-arginine [side 2] = L-asparagine [side 2] + L-arginine [side 1]
Mass and charge balanced. Transport between compartments.
EC numbers: 2.A.3.8.15

The same reaction in each source database:
- BiGG r2019 (Amino Acid-Polyamine-Organocation (APC)): L-Arginine [cytosol] + L-Asparagine [extracellular] = L-Asparagine [cytosol] + L-Arginine [extracellular]
- VMH r2019: L-asparagine [cytosol] + L-arginine [extracellular] => L-asparagine [extracellular] + L-arginine [cytosol]
